The diene intermediate 3m provides a pathway to access macrocyclic dihydroxamic acids by RCM exemplified by our synthesis of 16
PMC2785224
